Organism: Drosophila melanogaster

Components:
- Kmn2 (UniProt Q6IKI1)
- Spc25 (Kinetochore protein Spc25, UniProt Q9V3V7)
- Nuf2 (UniProt Q9VM45)
- Ndc80 (UniProt Q9VYB1)

Evidence: biological system reconstruction evidence based on inference from background scientific knowledge used in manual assertion (ECO:0005547)
References: PMID 17333235

Complex: NDC80 complex
Complex Portal accession: CPX-26614
Also called: NDC80C; NDC80 kinetochore complex

Crucial for the stable kinetochore-microtubule attachments that are needed to sustain the centromere tensions involved in achieving proper chromosome alignment in eukaryotic cells, with a role in chromosome alignment and microtubule-dependent control of MAD1-MAD2 and dynein complexes at kinetochores.

Properties: Secondary structure predictions suggest Kmn2 (Q6IKI1) may correspond to the C-terminal globular Spc24 domain.

Gene Ontology: attachment of spindle microtubules to kinetochore (GO:0008608); chromosome segregation (GO:0007059); meiotic centromere clustering (GO:1990571); Ndc80 complex (GO:0031262)